Pathway figure: MAPK signaling pathway
Paper: Harnessing Epigenetic Modifiers Reveals MAPK-Mediated Regulation Mechanisms in Hadal Fungi of Alternaria alternata Under High Hydrostatic Pressure. Qingqing Peng, et al. J Fungi (Basel). 2025 Sep;11(9). PMC12470266, F5

Caption: Diagram of the MAPK signaling pathway. In the figure, the upregulation was marked in red, and the downregulation was marked in green. The solid lines represent direct effects, and the dotted lines represent indirect effects. The arrows represent promotion, and the vertical lines represent inhibition
